Regulator: SALL1 (spalt like transcription factor 1)
Species: Homo sapiens
Database: CollecTRI2
Regulator class: DNA-binding transcription factor
Content: signed links from curated resources and from text mining of abstracts (ExTRI2); counts in brackets are statements of an increase or a decrease

Activated targets (9):
- ETS1 (ETS proto-oncogene 1, transcription factor): ExTRI2; PMID 19942929
- HMOX1 (heme oxygenase 1): ExTRI2; PMID 26311113
- POU5F1 (POU class 5 homeobox 1): Pavlidis2021; PMID 16980957
- EPHA3 (EPH receptor A3): ExTRI2; PMID 19168674
- VEGFA (vascular endothelial growth factor A): ExTRI2, GEREDB (7 up, 0 down); PMID 19942929
- SYNPO (synaptopodin): ExTRI2; PMID 28759006
- EPHA4 (EPH receptor A4): ExTRI2; PMID 19168674
- TGFB2 (transforming growth factor beta 2): ExTRI2; PMID 33159702
- RELA (RELA proto-oncogene, NF-kB subunit): ExTRI2; PMID 37741137

Repressed targets (9):
- AR (androgen receptor): ExTRI2; PMID 24742196
- DKK1 (dickkopf Wnt signaling pathway inhibitor 1): ExTRI2, NTNU Curated (0 up, 2 down); PMID 21062744
- HAND1 (heart and neural crest derivatives expressed 1): ExTRI2; PMID 21062744
- HSPA5 (heat shock protein family A (Hsp70) member 5): ExTRI2; PMID 28759006
- LUZP1 (leucine zipper protein 1): ExTRI2; PMID 32553112
- MRC1 (mannose receptor C-type 1): ExTRI2; PMID 35567352
- NOS2 (nitric oxide synthase 2): ExTRI2 (1 up, 3 down); PMID 29208934
- OTX2 (orthodenticle homeobox 2): ExTRI2; PMID 21062744
- WNT4 (Wnt family member 4): ExTRI2; PMID 24744442

Targets with no sign in the literature, given a positive sign by the database's default rules (10):
- GDNF (glial cell derived neurotrophic factor): ExTRI2; PMID 14673635
- SIX2 (SIX homeobox 2): ExTRI2; PMID 29712641
- DCN (decorin): ExTRI2; PMID 26511275
- RUNX2 (RUNX family transcription factor 2): ExTRI2; PMID 33159702
- KIF26B (kinesin family member 26B): ExTRI2; PMID 21336811, 22768111
- FAT4 (FAT atypical cadherin 4): ExTRI2; PMID 26511275
- CEP97 (centrosomal protein 97): ExTRI2; PMID 29395072
- CDH1 (cadherin 1): ExTRI2; PMID 24292671
- KLF5 (KLF transcription factor 5): ExTRI2; PMID 30905739
- MUC5B (mucin 5B, oligomeric mucus/gel-forming): ExTRI2; PMID 9147051
